Organism: Aspergillus clavatus (strain ATCC 1007 / CBS 513.65 / DSM 816 / NCTC 3887 / NRRL 1 / QM 1276 / 107)

Member: tRNA (guanine-N(7)-)-methyltransferase, gene trm8, UniProt A1CIF1, EC 2.1.1.33
  guanosine(46) in tRNA + S-adenosyl-L-methionine = N(7)-methylguanosine(46) in tRNA + S-adenosyl-L-homocysteine [RHEA:42708]
  Location: Nucleus
  Function: Catalyzes the formation of N(7)-methylguanine at position 46 (m7G46) in tRNA.
  Evidence for the pathway: by sequence model
Member: tRNA (guanine-N(7)-)-methyltransferase non-catalytic subunit trm82, gene trm82, UniProt A1CRF7
  Location: Nucleus
  Function: Required for the formation of N(7)-methylguanine at position 46 (m7G46) in tRNA. In the complex, it is required to stabilize and induce conformational changes of the catalytic subunit.
  Evidence for the pathway: by sequence model

Pathway: N(7)-methylguanine-tRNA biosynthesis (trna modification) in Aspergillus clavatus (strain ATCC 1007 / CBS 513.65 / DSM 816 / NCTC 3887 / NRRL 1 / QM 1276 / 107).
